Gluconeogenesis in Shewanella loihica (strain ATCC BAA-1088 / PV-4)

Class: Carbohydrate biosynthesis

Member: Fructose-1,6-bisphosphatase class 1, gene fbp (Shew_0773), UniProt A3QAZ7, EC 3.1.3.11
  beta-D-fructose 1,6-bisphosphate + H2O = beta-D-fructose 6-phosphate + phosphate [RHEA:11064]
  Cofactors: Mg(2+)
  Location: Cytoplasm
  Evidence for the pathway: by sequence model
Member: Phosphoenolpyruvate carboxykinase (ATP), gene pckA (Shew_3623), UniProt A3QJ41, EC 4.1.1.49
  oxaloacetate + ATP = phosphoenolpyruvate + ADP + CO2 [RHEA:18617]
  Cofactors: Mn(2+)
  Location: Cytoplasm
  Evidence for the pathway: by sequence model
Member: Glucose-6-phosphate isomerase, gene pgi (Shew_1088), UniProt A3QBW1, EC 5.3.1.9
  alpha-D-glucose 6-phosphate = beta-D-fructose 6-phosphate [RHEA:11816]
  Location: Cytoplasm
  Evidence for the pathway: by sequence model
Member: Triosephosphate isomerase, gene tpiA (Shew_2831), UniProt A3QGU9, EC 5.3.1.1
  D-glyceraldehyde 3-phosphate = dihydroxyacetone phosphate [RHEA:18585]
  Location: Cytoplasm
  Evidence for the pathway: by sequence model
